CDC27: innate immunity interactions
Curated in InnateDB. Organism: Homo sapiens.

- PIN1 physically associates with CDC27 (physical association). pull down, epithelial cell, cervical cancer cell line, PMID 10037602